A KEGG ortholog group

Pathways:
* ABC transporters (map02010)
* Two-component system (map02020)

Functional classification:
* KEGG Orthology (KO) > Brite Hierarchies > Protein families: signaling and cellular processes > Transporters
* Enzymes > 7. Translocases > 7.2  Catalysing the translocation of inorganic cations > 7.2.2  Linked to the hydrolysis of a nucleoside triphosphate > 7.2.2.4  ABC-type Na+ transporter
* Transporters > ABC transporters, prokaryotic type > ABC-2 type and other transporters > Sodium transporter

Name of this ortholog: sodium transport system ATP-binding protein
KEGG ortholog K09697
Symbol: natA
EC: 7.2.2.4

Genes in model organisms:
* Bacillus subtilis subsp. subtilis 168: natA

Cross-references:
* COG: COG4555
* TC: 3.A.1.115

References:
* Ogura M et al. The Bacillus subtilis NatK-NatR two-component system regulates expression of the natAB operon encoding an ABC transporter for sodium ion extrusion. Microbiology 153:667-75 (2007) PMID:17322186 [Bacillus]
* Cheng J et al. A two-gene ABC-type transport system that extrudes Na+ in Bacillus subtilis is induced by ethanol or protonophore. Mol Microbiol 23:1107-20 (1997) PMID:9106203
